7-cyano-7-deazaguanine biosynthesis in Gluconacetobacter diazotrophicus (strain ATCC 49037 / DSM 5601 / CCUG 37298 / CIP 103539 / LMG 7603 / PAl5)

Class: Purine metabolism

Member: 7-cyano-7-deazaguanine synthase, gene queC (GDI2955), UniProt A9HRF6, EC 6.3.4.20
  7-carboxy-7-carbaguanine + NH4(+) + 2 ATP => 7-cyano-7-carbaguanine + 2 AMP + 2 diphosphate + 2 H(+) [RHEA:27982]
  7-carboxy-7-carbaguanine + ATP + H(+) => 7-carboxyadenylyl-7-carbaguanine + diphosphate [RHEA:85175]
  7-carboxyadenylyl-7-carbaguanine + NH4(+) => 7-amido-7-carbaguanine + AMP + 2 H(+) [RHEA:85179]
  7-amido-7-carbaguanine + ATP => 7-iminomethyladenylyl-7-carbaguanine + diphosphate [RHEA:85183]
  7-iminomethyladenylyl-7-carbaguanine => 7-cyano-7-carbaguanine + AMP + H(+) [RHEA:85187]
  Cofactors: Zn(2+)
  Function: Catalyzes the ATP-dependent conversion of 7-carboxy-7-deazaguanine (CDG) to 7-cyano-7-deazaguanine (preQ(0)).
  Evidence for the pathway: by sequence model
